MetR regulon
Teredinibacter turnerae T7901, RegPrecise 3

Biological process: Methionine biosynthesis
Effector: Homocysteine
Regulator family: LysR
Regulator locus tag: TERTU_4689
Regulog: MetR - Oceanospirillales/Alteromonadales
Regulator type: Transcription factor
Regulation mode: repressor (activator)
Size: 2 genes in 2 operons
Method: comparative genomics reconstruction; positions are relative to the first gene's start codon

Regulated operons:
- metR. Sites: ATGGTATTATTTCAT at 0 (score 4.5); ATGAATACAATTCAT at 21 (score 5.4). Genes: metR (TERTU_4689): Homocysteine-responsive transcriptional regulator of methionine metabolism, LysR family.
- metE. Sites: ATGAATTGTATTCAT at -102 (score 5.4); ATGAAATAATACCAT at -81 (score 4.5). Genes: metE (TERTU_4688): 5-methyltetrahydropteroyltriglutamate--homocysteine methyltransferase (EC 2.1.1.14).
